Candidate Danio rerio genes, from OCR of the figure and alias matching: urp2, urp1, uts2r3

Caption: Model illustrating the Urotensin signaling pathway during body axis development of zebrafish. The beating of ependymal motile cilia drives CSF flow, which mediates the transmission of epinephrine signals and the assembly of Reissner’s fiber. The adrenergic signals activate the expression of Urotensin neuropeptides in the CSF-cNs (Urp1 and Urp2). Finally, the urotensin neuropeptides may further activate the Uts2r3 receptor localized to the dorsal muscle fibers and promote body straightening. Abnormalities in the Urotensin signaling pathway will induce either body curvature in larvae or scoliosis in adult zebrafish
Paper: Zebrafish: an important model for understanding scoliosis. Haibo Xie, et al. Cell Mol Life Sci. 2022;79(9):506. PMC9441191, F3
Pathway figure: Zebrafish: an important model for understanding scoliosis
